One subsystem of Bordbar2011_TissueSpecific-Hepatocyte_MetabolicNetwork (BioModels MODEL1111070001), a genome-scale metabolic model of Homo sapiens: 2 reactions and 1 gene.

reaction | equation | compartment | EC | gene rule | PMID
nucleoside-diphosphate kinase (ATP:GDP) | ATP + GDP <=> ADP + GTP | mitochondrion | 2.7.4.6 | NM_005009.2 | -
nucleoside-diphosphate kinase (ATP:CDP), mitochondrial | ATP + CDP <=> ADP + CTP | mitochondrion | 2.7.4.6 | NM_005009.2 | -

Subsystem: Purine and Pyrimidine Metabolism